Organisms with evidence: Capsicum, Capsicum annuum, Capsicum chinense, Capsicum frutescens
Source: MetaCyc

Steps:
1. S-adenosyl-L-methionine + (E)-caffeoyl-CoA => H+ + feruloyl-CoA + S-adenosyl-L-homocysteine (EC 2.1.1.104)
   enzyme: caffeoyl-CoA O-methyltransferase [Arabidopsis thaliana], encoded by CCOAOMT1 (At4g34050), TSM1 (At1g67990)
   enzyme: caffeoyl-CoA-O-methyltransferase [Capsicum chinense], encoded by CCoAOMT (O81646)
   enzyme: caffeoyl-CoA O-methyltransferase [Arabidopsis thaliana], encoded by CCoAOMT7 (At4g26220); cofactors: Mg2+
   enzyme: caffeoyl-CoA 3-O-methyltransferase [Mesembryanthemum crystallinum], encoded by PFOMT (Q6YI95); activated by Zn2+, Ca2+, Mg2+, Co2+; inhibited by Cu2+
   enzyme: caffeoyl-CoA O-methyltransferase [Oryza sativa], encoded by ROMT-15 (Os08g0498100); cofactors: Mg2+
   enzyme: caffeoyl-CoA 3-O methyltransferase [Coffea canephora], encoded by CCoAOMT1 (A4ZKM6)
2. feruloyl-CoA + H2O => 3-hydroxy-3-(4-hydroxy-3-methoxyphenyl)propanoyl-CoA (EC 4.2.1.101)
   enzyme: feruloyl-CoA hydratase [Sphingomonas sp. SYK6], encoded by ferB (Q8RR28)
   enzyme: 4-hydroxy-3-methoxyphenyl--hydroxypropanoyl-CoA hydro-lyase (feruloyl-CoA-forming), gene not recorded (protein hydroxycinnamoyl-CoA hydratase lyase)
   enzyme: feruloyl-coA hydratase [Sphingomonas sp. SYK6], encoded by ferB2 (Q8RR26)
   enzyme: 4-hydroxy-3-methoxyphenyl--hydroxypropanoyl-CoA hydro-lyase (feruloyl-CoA-forming) [Capsicum annuum], encoded by HCHL (T459_06020)
3. 3-hydroxy-3-(4-hydroxy-3-methoxyphenyl)propanoyl-CoA => acetyl-CoA + vanillin (EC 4.1.2.41)
   enzyme: vanillin synthase [Sphingomonas sp. SYK6], encoded by ferB (Q8RR28)
   enzyme: 3-hydroxy-3-(4-hydroxy-3-methoxyphenyl)propanoyl-CoA vanillin-lyase (acetyl-CoA-forming), gene not recorded (protein hydroxycinnamoyl-CoA hydratase lyase)
   enzyme: feruloyl-CoA lyase [Sphingomonas sp. SYK6], encoded by ferB2 (Q8RR26)
   enzyme: 3-hydroxy-3-(4-hydroxy-3-methoxyphenyl)propanoyl-CoA vanillin-lyase (acetyl-CoA-forming) [Capsicum annuum], encoded by HCHL (T459_06020)
4. L-alanine + vanillin <=> pyruvate + vanillylamine (EC 2.6.1.119)
   enzyme: vanillin aminotransferase [Capsicum chinense], encoded by VAMT (O82521)
5. 2 malonyl-[acp] + isobutanoyl-CoA + 9 NADPH + 10 H+ => 8-methyl-6-nonenoate + 2 soluble [acyl-carrier protein] + coenzyme A + 5 H2O + 9 NADP+ (EC 2.3.1.-)
   enzyme: 8-methyl-6-nonenoate synthase [Capsicum chinense], encoded by FatA (Q9FPM5) + Kas (O82520) + Acl1 (Q9XF20)
6. 8-methyl-6-nonenoate + coenzyme A + ATP => (E)-8-methylnon-6-enoyl-CoA + ADP + phosphate (EC 6.2.1.3)
   enzyme: (E)-8-methylnon-6-enoyl-CoA synthase, gene not recorded
7. (E)-8-methylnon-6-enoyl-CoA + vanillylamine => capsaicin + coenzyme A + H+ (EC 2.3.2.35)
   enzyme: capsaicin synthase [Capsicum annuum], encoded by HCHL (T459_06020)

Genes (14): CCOAOMT1, TSM1, CCoAOMT, CCoAOMT7, PFOMT, ROMT-15, CCoAOMT1, ferB, ferB2, HCHL, VAMT, FatA, Kas, Acl1

The pathway described above is: capsaicin biosynthesis

Identifier: PWY-5710
Synonyms: capsaicinoids biosynthesis; hot pepper pungency biosynthesis
Pathway class: Alkaloid Biosynthesis
Expected taxonomic range: Solanaceae
Expected taxonomic range: Solanaceae
References: PMID 12810854, 10764638, 16938870, 11387594, 15918882

Summary:
The pungency in food flavored with chili or hot peppers comes from phenolic alkaloids called capsaicinoids. These are exclusively produced in fruits of plants belonging to the Capsicum genus. A quarter of the world population consumes hot peppers in some form daily [PMID 16938870]. Structurally capsaicinoids have a common aromatic moiety, vanillylamine and variable lengths of short chain fatty acids that also differ in the degree of saturation [Curry99].

The accumulation of capsaicinoids is strictly correlated with developmental stages of the fruit and usually spans the ripening stages after fruit size increase has ceased [Sukrasno93]. The capsaicinoids are localized in the epidermal cells of the fruit placenta [PMID 12810854]. Pungency differs considerably in species ranging from very hot to sweet peppers and has a positive relation with amount of critical capsaicinoids biosynthetic gene expression [PMID 12810854], capsaicin and dihydrocapsaicin are the most common types, other naturally occurring capsaicinoids include nordihydrocapsacin, homodihydrocapsaicin, homocapsaicin, norcapsaicin, and nornorcapsaicin differing in fatty acid chain length (n=7-10) [Curry99].

The pathway leading to capsaicin formation has two distinct arms, one that contributes the fatty acid moiety, usually formed via CoA derivatives of an amino acid like valine and the other is an aromatic component that is derived from the phenylpropanoid biosynthesis [Sukrasno93]. The initial steps of phenylpropanoid biosynthesis is similar to ones in other plants that give rise to a number of metabolic intermediates, but the steps from ferulate to vanillylamine production is unique to Capsicum.

Vanilloid receptor (VR1) is responsible for the perception of these compounds; birds the main dispersal agent of Capsicum seeds lack a functional VR1. In humans, the VR1 is involved in the pain sensing pathways [PMID 10764638] and capsaicins have been used as analgesics and are an effective treatment against nerve pain and arthritis [PMID 11387594].
